SLC8A3 (Homo sapiens): relations recorded in HumanCyc
These relations were computed from reaction records, so a cited paper may support only one of the underlying steps.

SLC8A3 catalyses a step that follows the step catalysed by ATP1A1 [PMID 1374913, 2430951, 2477373, 2559024, 2838329, 8021246 and 12 more]; ATP1A2 [PMID 1374913, 2430951, 2477373, 2559024, 2838329, 8021246 and 12 more]; ATP1A3 [PMID 1374913, 2430951, 2477373, 2559024, 2838329, 8021246 and 12 more]; ATP1A4 [PMID 1374913, 2430951, 2477373, 2559024, 2838329, 8021246 and 12 more]; ATP1B1 [PMID 1374913, 2430951, 2477373, 2559024, 2838329, 8021246 and 12 more]; ATP1B2 [PMID 1374913, 2430951, 2477373, 2559024, 2838329, 8021246 and 12 more]; ATP1B3 [PMID 1374913, 2430951, 2477373, 2559024, 2838329, 8021246 and 12 more]; ATP2A1; ATP2A2; ATP2A3; ATP2B1 [PMID 1309948, 1374913, 2457808, 2844759, 5961668, 6218823 and 54 more]; ATP2B2 [PMID 1309948, 1374913, 2457808, 2844759, 5961668, 6218823 and 54 more]; ATP2B3 [PMID 1309948, 1374913, 2457808, 2844759, 5961668, 6218823 and 54 more]; ATP2B4 [PMID 1309948, 1374913, 2457808, 2844759, 5961668, 6218823 and 54 more]; ATP2C1; ATP2C2; CACNA1A [PMID 1309948, 1374913, 2457808, 2844759, 5961668, 6218823 and 54 more]; CACNA1B [PMID 1309948, 1374913, 2457808, 2844759, 5961668, 6218823 and 54 more]; CACNA1C [PMID 1309948, 1374913, 2457808, 2844759, 5961668, 6218823 and 54 more]; CACNA1D [PMID 1309948, 1374913, 2457808, 2844759, 5961668, 6218823 and 54 more]; CACNA1E [PMID 1309948, 1374913, 2457808, 2844759, 5961668, 6218823 and 54 more]; CACNA1F; CACNA1G; CACNA1H; CACNA1I.
SLC8A3 catalyses a step that follows the step catalysed by CACNA1S; CACNA2D1; CACNA2D2 [PMID 1309948, 1374913, 2457808, 2844759, 5961668, 6218823 and 54 more]; CACNA2D3 [PMID 1309948, 1374913, 2457808, 2844759, 5961668, 6218823 and 54 more]; CACNA2D4; CACNB1 [PMID 1309948, 1374913, 2457808, 2844759, 5961668, 6218823 and 54 more]; CACNB2 [PMID 1309948, 1374913, 2457808, 2844759, 5961668, 6218823 and 54 more]; CACNB3 [PMID 1309948, 1374913, 2457808, 2844759, 5961668, 6218823 and 54 more]; CACNB4 [PMID 1309948, 1374913, 2457808, 2844759, 5961668, 6218823 and 54 more]; CACNG1; CACNG2 [PMID 1309948, 1374913, 2457808, 2844759, 5961668, 6218823 and 54 more]; CACNG3; CACNG4 [PMID 1309948, 1374913, 2457808, 2844759, 5961668, 6218823 and 54 more]; CACNG5; CACNG6 [PMID 1309948, 1374913, 2457808, 2844759, 5961668, 6218823 and 54 more]; CACNG7 [PMID 1309948, 1374913, 2457808, 2844759, 5961668, 6218823 and 54 more]; CACNG8 [PMID 1309948, 1374913, 2457808, 2844759, 5961668, 6218823 and 54 more]; FXYD2 [PMID 1374913, 2430951, 2477373, 2559024, 2838329, 8021246 and 12 more]; NKAIN1; NKAIN2; NKAIN3; NKAIN4; ORAI1 [PMID 1309948, 1374913, 2457808, 2844759, 5961668, 6218823 and 54 more]; SLC8B1 [PMID 20018762, 24898248]; TMEM37.
SLC8A3 catalyses a step that follows the step catalysed by TPCN1 [PMID 1374913, 8021246, 12406570, 19387438, 19620632, 20298697 and 1 more]; TPCN2 [PMID 1374913, 8021246, 12406570, 19387438, 19620632, 20298697 and 1 more].
SLC8A3 catalyses a step that precedes the step catalysed by ATP1A1 [PMID 1374913, 2430951, 2477373, 2559024, 2838329, 8021246 and 12 more]; ATP1A2 [PMID 1374913, 2430951, 2477373, 2559024, 2838329, 8021246 and 12 more]; ATP1A3 [PMID 1374913, 2430951, 2477373, 2559024, 2838329, 8021246 and 12 more]; ATP1A4 [PMID 1374913, 2430951, 2477373, 2559024, 2838329, 8021246 and 12 more]; ATP1B1 [PMID 1374913, 2430951, 2477373, 2559024, 2838329, 8021246 and 12 more]; ATP1B2 [PMID 1374913, 2430951, 2477373, 2559024, 2838329, 8021246 and 12 more]; ATP1B3 [PMID 1374913, 2430951, 2477373, 2559024, 2838329, 8021246 and 12 more]; ATP2A1 [PMID 2844796, 2953725, 7702581, 7929371, 12167852, 15754088 and 1 more]; ATP2A2 [PMID 2844796, 2953725, 7702581, 7929371, 12167852, 15754088 and 1 more]; ATP2A3 [PMID 2844796, 2953725, 7702581, 7929371, 12167852, 15754088 and 1 more]; ATP2B1 [PMID 1309948, 1374913, 2457808, 2844759, 5961668, 6218823 and 56 more]; ATP2B2 [PMID 1309948, 1374913, 2457808, 2844759, 5961668, 6218823 and 56 more]; ATP2B3 [PMID 1309948, 1374913, 2457808, 2844759, 5961668, 6218823 and 54 more]; ATP2B4 [PMID 1309948, 1374913, 2457808, 2844759, 5961668, 6218823 and 54 more]; ATP2C1 [PMID 10615129, 10767338, 15831496]; ATP2C2 [PMID 10615129, 10767338, 15831496]; CACNA1A [PMID 1309948, 1374913, 2457808, 2844759, 5961668, 6218823 and 54 more]; CACNA1B [PMID 1309948, 1374913, 2457808, 2844759, 5961668, 6218823 and 54 more]; CACNA1C [PMID 1309948, 1374913, 2457808, 2844759, 5961668, 6218823 and 68 more]; CACNA1D [PMID 1309948, 1374913, 2457808, 2844759, 5961668, 6218823 and 68 more]; CACNA1E [PMID 1309948, 1374913, 2457808, 2844759, 5961668, 6218823 and 54 more]; CACNA1F; CACNA1G; CACNA1H; CACNA1I.
SLC8A3 catalyses a step that precedes the step catalysed by CACNA1S; CACNA2D1; CACNA2D2 [PMID 1309948, 1374913, 2457808, 2844759, 5961668, 6218823 and 68 more]; CACNA2D3 [PMID 1309948, 1374913, 2457808, 2844759, 5961668, 6218823 and 54 more]; CACNA2D4; CACNB1 [PMID 1309948, 1374913, 2457808, 2844759, 5961668, 6218823 and 54 more]; CACNB2 [PMID 1309948, 1374913, 2457808, 2844759, 5961668, 6218823 and 68 more]; CACNB3 [PMID 1309948, 1374913, 2457808, 2844759, 5961668, 6218823 and 68 more]; CACNB4 [PMID 1309948, 1374913, 2457808, 2844759, 5961668, 6218823 and 54 more]; CACNG1; CACNG2 [PMID 1309948, 1374913, 2457808, 2844759, 5961668, 6218823 and 54 more]; CACNG3; CACNG4 [PMID 1309948, 1374913, 2457808, 2844759, 5961668, 6218823 and 54 more]; CACNG5; CACNG6 [PMID 1309948, 1374913, 2457808, 2844759, 5961668, 6218823 and 54 more]; CACNG7 [PMID 1309948, 1374913, 2457808, 2844759, 5961668, 6218823 and 54 more]; CACNG8 [PMID 1309948, 1374913, 2457808, 2844759, 5961668, 6218823 and 54 more]; FXYD2 [PMID 1374913, 2430951, 2477373, 2559024, 2838329, 8021246 and 12 more]; NKAIN1; NKAIN2; NKAIN3; NKAIN4; ORAI1 [PMID 1309948, 1374913, 2457808, 2844759, 5961668, 6218823 and 54 more]; SLC8B1 [PMID 14625281, 15060069, 20018762, 24898248]; TMEM37.
SLC8A3 catalyses a step that precedes the step catalysed by TPCN1; TPCN2.
SLC8A3 controls transport of the chemical calcium(2+) [PMID 1374913, 8021246, 12406570, 20298697, 26421717]; sodium(1+) [PMID 1374913, 8021246, 12406570, 20298697, 26421717].